Cyclin-dependent kinase 4/6 inhibitors in breast cancer
Homo sapiens pathway, WikiPathways WP5497
Classified as: drug pathway; breast cancer pathway; breast cancer; antineoplastic drug pathway

"Signaling pathways associated with tumorigenesis and combined treatments that alleviate drug resistance. Pharmaceutical CDK4/6 inhibitors palbociclib, ribociclib, and abemaciclib directly inhibit CDK4/6 activity. Moreover, the upstream mitogenic forces, including the canonical RAS-RAF-MEK-ERK pathway, heightened activity of the HER2-PI3K-AKT-mTOR axis, increase the cyclin D1 levels, activating CDK4/6 and promoting cellular progression to the S phase. Because of this foundation, PI3K, mTOR and MEK inhibitors induce synergistic anti-proliferative and pro-apoptotic effects, which lead to more durable cell cycle arrest and a delay to the onset of resistance. The Aromatase Inhibitors (AI), which inhibit the transformation of androgen into estradiol, thereby suppress breast cancer cell growth. Selective estrogen receptor modulator (SERM) and selective estrogen receptor downregulator (SERD) can affect estrogen receptors to produce the same inhibitory effect on tumor cells. ALT can keep p27 in a non-phosphorylated state, which is a stable form, and reduce both CDK2 and CDK4 activity. BMP4 and Fangchinoline can upregulate p21. Fangchinoline not only increases the level of CKIs (p21 and p27), but also inhibits cyclin D1/D3/E and CDK2/4/6. The ALT, BMP4 and Fangchinoline are still under preclinical study. In addition, clinical studies on the combination of CDK4/6 inhibitors with anti-HER2 therapy and immunotherapy are under way."  Source: Figure F2 in https://www.ncbi.nlm.nih.gov/pmc/articles/PMC6775706.  Derived from https://pfocr.wikipathways.org/figures/PMC6775706__jcav10p5504g002.html.

Interactions:
- (Trastuzumab, Pertuzumab, Trastuzumab emtansine) inhibits (ERBB2, EGFR)
- (ERBB2, EGFR) leads to Class 1 catalytic; Class 1 regulatory; Class 2; Class 3 (PIK3CA, PIK3CB, PIK3CG, PIK3CD, PIK3R1, PIK3R2, PIK3R3, PIK3R4, PIK3R5, PIK3R6, PIK3C2A, PIK3C2B, PIK3C2G)
- Class 1 catalytic; Class 1 regulatory; Class 2; Class 3 (PIK3CA, PIK3CB, PIK3CG, PIK3CD, PIK3R1, PIK3R2, PIK3R3, PIK3R4, PIK3R5, PIK3R6, PIK3C2A, PIK3C2B, PIK3C2G) leads to (AKT1, AKT2, AKT3)
- (AKT1, AKT2, AKT3) leads to MTOR:RPTOR complex
- MTOR:RPTOR complex leads to CDK6:CCND1 complex
- MTOR:RPTOR complex leads to CCND1:CDK4 complex
- Growth factors binds (ERBB2, EGFR)
- (ERBB2, EGFR) leads to (KRAS, HRAS, NRAS)
- (KRAS, HRAS, NRAS) leads to RAF1
- RAF1 leads to (MAP2K1, MAP2K2, MAP2K3, MAP2K4, MAP2K5, MAP2K6, MAP2K7)
- INS binds IGF1R
- IGF1R binds IRS1
- IRS1 leads to Class 1 catalytic; Class 1 regulatory; Class 2; Class 3 (PIK3CA, PIK3CB, PIK3CG, PIK3CD, PIK3R1, PIK3R2, PIK3R3, PIK3R4, PIK3R5, PIK3R6, PIK3C2A, PIK3C2B, PIK3C2G)
- (Lapatinib, Neratinib) inhibits (ERBB2, EGFR)
- PI3Ki inhibits Class 1 catalytic; Class 1 regulatory; Class 2; Class 3 (PIK3CA, PIK3CB, PIK3CG, PIK3CD, PIK3R1, PIK3R2, PIK3R3, PIK3R4, PIK3R5, PIK3R6, PIK3C2A, PIK3C2B, PIK3C2G)
- MEKi inhibits (MAP2K1, MAP2K2, MAP2K3, MAP2K4, MAP2K5, MAP2K6, MAP2K7)
- Androgen leads to Estradiol (catalysed by CYP19A1)
- Estradiol leads to Estradiol
- (Letrozole, Anastrozole, Exemestane) inhibits CYP19A1
- (MAPK1, MAPK3) leads to CDK6:CCND1 complex
- (MAPK1, MAPK3) leads to CCND1:CDK4 complex
- Everolimus inhibits MTOR:RPTOR complex
- ESR1 binds Estradiol
- ESR1 leads to CDK6:CCND1 complex
- ESR1 leads to CCND1:CDK4 complex
- (Tamoxifen, Toremifene) inhibits Estradiol
- (Palbociclib, Ribociclib, Abemaciclib) inhibits CDK6:CCND1 complex
- (Palbociclib, Ribociclib, Abemaciclib) inhibits CCND1:CDK4 complex
- Fulvestrant inhibits Estradiol
- BMP4 leads to CDKN1A
- CDKN1A inhibits CDK6:CCND1 complex
- CDKN1A inhibits CCND1:CDK4 complex
- ALT leads to CDKN1B
- CDKN1B inhibits CDK6:CCND1 complex
- CDKN1B inhibits CCND1:CDK4 complex
- CDKN1B inhibits CCNE1:CDK2 complex
- Fangchinoline inhibits CDK6:CCND1 complex
- Fangchinoline inhibits CCND1:CDK4 complex
- Fangchinoline leads to CDKN1A
- Fangchinoline inhibits CCNE1:CDK2 complex

Genes and proteins (45): KRAS, HRAS, NRAS, RAF1, MAP2K1, MAP2K2, MAP2K3, MAP2K4, MAP2K5, MAP2K6, MAP2K7, MAPK1, MAPK3, PIK3CA, PIK3CB, PIK3CG, PIK3CD, PIK3R1, PIK3R2, PIK3R3, PIK3R4, PIK3R5, PIK3R6, PIK3C2A, PIK3C2B, PIK3C2G, AKT1, AKT2, AKT3, ERBB2, EGFR, IGF1R, CCND1, CDK4, CDK6, CCNE1, CDK2, CDKN1A, CDKN1B, MTOR, RPTOR, IRS1, CYP19A1, ESR1, INS

Metabolites: Trastuzumab (DrugBank DB00072), Pertuzumab (DrugBank DB06366), Trastuzumab emtansine (DrugBank DB05773), Letrozole (DrugBank DB01006), Anastrozole (DrugBank DB01217), Exemestane (DrugBank DB00990), Tamoxifen (DrugBank DB00675), Fulvestrant (DrugBank DB00947), BMP4, Fangchinoline (CHEBI:132893), ALT, MEKi (DrugBank DBCAT005740), Palbociclib (DrugBank DB09073), Ribociclib (DrugBank DB11730), Abemaciclib (DrugBank DB12001), PI3Ki (DrugBank DBCAT005750), Everolimus (DrugBank DB01590), Lapatinib (DrugBank DB01259), Androgen (CHEBI:50113), Neratinib (DrugBank DB11828), Estradiol (CHEBI:23965), Growth factors, Toremifene (DrugBank DB00539)

Diagram labels: Anti-HER2 therapy; Tyrosine kinase inhibitors (TKIs); PI3K; RAS; MEK; Aromatase inhibitors (AIs); AKT; mTORC1; ERK; mTORi; CDK4/6 inhibitors; Selective estrogen receptor modulator (SERM); Selective estrogen receptor degrader (SERD)
Notes on components:
- IGF1R: "IGFR" originally
- CCND1: "Cyclin D1" originally
- CDKN1A: "p21" originally
- CDKN1B: "nonphorphorylated p27" originally. Also in original caption: "Fangchinoline not only increases the level of CKIs (p21 and p27)".
- Trastuzumab emtansine: "T-DM1" originally
- CYP19A1: "p21" originally
- ESR1: "p21" originally
- INS: "Insulin" originally
References:
- Niu Y et al. (2019) Cyclin-Dependent Kinases 4/6 Inhibitors in Breast Cancer: Current Status, Resistance, and Combination Strategies. J Cancer. PMID 31632494